Reactions of EC class 3.7.1 outside named pathways (BKMS-react)

- beta-diketone hydrolase (EC 3.7.1.7): nonane-4,6-dione + H2O = pentan-2-one + butanoate
   note: natural substrates
   ids: KEGG R03781; MetaCyc BETA-DIKETONE-HYDROLASE-RXN; BRENDA BR22819
- cyclohexane-1,3-dione hydrolase (EC 3.7.1.10): cyclohexane-1,3-dione + H2O = 5-oxohexanoate
   note: natural substrates
   ids: KEGG R03211; MetaCyc CYCLOHEXANE-13-DIONE-HYDROLASE-RXN; BRENDA BR26138
- phloretin hydrolase (EC 3.7.1.4): phloretin + H2O = phloretate + phloroglucinol
   note: natural substrates
   ids: KEGG R02901; MetaCyc PHLORETIN-HYDROLASE-RXN; BRENDA BR29550
- acylpyruvate hydrolase (EC 3.7.1.5): a 3-acylpyruvate + H2O = a carboxylate + pyruvate
   note: natural substrates, generic
   ids: KEGG R00543; MetaCyc ACYLPYRUVATE-HYDROLASE-RXN; BRENDA BR29551
- 6-oxocamphor hydrolase (EC 3.7.1.18): bornane-2,6-dione + H2O = [(1S)-4-hydroxy-2,2,3-trimethylcyclopent-3-enyl]acetate
   note: natural substrates
   ids: MetaCyc RXN-13332; BRENDA BR50120
- 2,4-diacetylphloroglucinol hydrolase (EC 3.7.1.24): 2,4-diacetylphloroglucinol + H2O = 2-acetylphloroglucinol + acetate
   note: natural substrates
   ids: MetaCyc RXN-19598; BRENDA BR51554
- fumarylacetoacetase (EC 3.7.1.2): 4-nitrophenyl butyrate + H2O = 4-nitrophenol + butyrate
   note: natural substrates
   ids: MetaCyc RXN-20738; SABIO-RK 9766; BRENDA BS115376
- phloretin hydrolase (EC 3.7.1.4): 4-nitrophenyl beta-D-glucoside + H2O = 4-nitrophenol + D-glucose
   note: natural substrates
   ids: MetaCyc RXN-14722; SABIO-RK 9844; BRENDA BS13708,BS140033
- phloretin hydrolase (EC 3.7.1.4): 4-nitrophenyl beta-D-galactoside + H2O = 4-nitrophenol + D-galactose
   note: natural substrates
   ids: MetaCyc RXN-19765; SABIO-RK 7239; BRENDA BS13709,BS140030,BS374156
- kynureninase (EC 3.7.1.3): L-alanine + pyridoxal 5'-phosphate = pyruvate + pyridoxamine 5'-phosphate
   note: natural substrates
   ids: SABIO-RK 10879; BRENDA BS190204
- phloretin hydrolase (EC 3.7.1.4): pyridoxine-5'-beta-D-glucoside + H2O = pyridoxine + D-glucose
   note: natural substrates
   ids: SABIO-RK 13194; BRENDA BS371136
- 2-hydroxymuconate-6-semialdehyde hydrolase (EC 3.7.1.9): 2-Hydroxy-5-methyl-cis,cis-muconic semialdehyde + H2O <=> Formate + (4E)-2-Oxohexenoic acid
   note: Jounal of bacteriology Vol.177 No5 1196-1201   XylF; natural substrates
   ids: KEGG R05296
-  (EC 3.7.1): 3D-(3,5/4)-trihydroxycyclohexane-1,2-dione + H2O = H+ + 5-dehydro-2-deoxy-D-gluconate
   note: natural substrates
   ids: MetaCyc R503-RXN
-  (EC 3.7.1.M3): 2,4,6-trioxohexanoate + H2O = acetylpyruvate + formate + H+
   note: natural substrates
   ids: MetaCyc RXN-17561
-  (EC 3.7.1): 2-hydroxy-6-oxo-6-(2,4-dihydroxyphenyl)-hexa-2,4-dienoate + H2O = 2,4-dihydroxybenzoate + (2Z)-2-hydroxypenta-2,4-dienoate + H+
   note: natural substrates
   ids: MetaCyc RXN-23306
- 6-oxocamphor hydrolase (EC 3.7.1.18): 6-oxocamphor + H2O = (2S,4S)-alpha-campholinic acid
   note: natural substrates
   ids: BRENDA BS419310
- 2,6-dioxo-6-phenylhexa-3-enoate hydrolase (EC 3.7.1.8): 4,11-dicarboxy-8-hydroxy-9-methoxy-2-hydroxy-6-oxo-6-phenyl-hexa-2,4-dienoate + H2O = 5-carboxyvanillate + 4-carboxy-2-hydroxypenta-2,4-dienoate
   note: natural substrates
   ids: BRENDA BS454197
- 2-hydroxymuconate-6-semialdehyde hydrolase (EC 3.7.1.9): 2-hydroxy-6-oxohepta-2,4-dienoate + H2O = formate + 2-oxopent-4-enoate
   note: natural substrates
   ids: BRENDA BS432593
- kynureninase (EC 3.7.1.3): 5-hydroxy-L-kynurenine + H2O = 5-hydroxyanthranilate + L-alanine
   note: natural substrates
   ids: BRENDA BS190197
- kynureninase (EC 3.7.1.3): 5-methyl-L-kynurenine + H2O = 5-methylanthranilate + L-alanine
   note: natural substrates
   ids: BRENDA BS190198